EMC2 subunit of EMC complex involved in protein folding in ER
GO-CAM causal activity model. Organism: Saccharomyces cerevisiae S288C.
Gene products: EMC2

Activities:
1. activity of EMC2 [no data found: GO_REF:0000015]
   occurs in: EMC complex [PMID 19325107]
   part of: protein folding in endoplasmic reticulum [PMID 19325107]